Organism: Pseudomonas aeruginosa PAO1
Location: Cytoplasmic
General function: carboxylic acid metabolic process
Specific function: catalytic activity, transferase activity, transferring acyl groups, acyl groups converted into alkyl on transfer

## Gene Ontology
Function: catalytic activity; transferase activity, transferring acyl groups, acyl groups converted into alkyl on transfer
Process: carboxylic acid metabolic process

Protein: probable 2-isopropylmalate synthase (PA1217)